L-lysine(out) + H(+)(out) = L-lysine(in) + H(+)(in)
Rhea reaction RHEA:28911

Left side:
- L-lysine [L-lysinium(1+)] (outside): CHEBI:32551; formula C6H15N2O2, charge 1; SMILES [NH3+]CCCC[C@H]([NH3+])C(=O)[O-]
- H(+) [hydron] (outside): CHEBI:15378; formula H, charge 1; SMILES [H+]
Right side:
- L-lysine [L-lysinium(1+)] (inside): CHEBI:32551; formula C6H15N2O2, charge 1; SMILES [NH3+]CCCC[C@H]([NH3+])C(=O)[O-]
- H(+) [hydron] (inside): CHEBI:15378; formula H, charge 1; SMILES [H+]
Reaction SMILES (left to right): [NH3+]CCCC[C@H]([NH3+])C(=O)[O-].[H+]>>[NH3+]CCCC[C@H]([NH3+])C(=O)[O-].[H+]
Status: approved, transport across a membrane, chemically balanced.
Cross-references: EcoCyc TRANS-RXN-58; MetaCyc TRANS-RXN-58

Enzymes curated in Swiss-Prot (6 proteins, 3 organisms):
- Arabidopsis thaliana (Mouse-ear cress): AAP3, Amino acid permease 3 (Q39134; physiological direction left-to-right; experimental; PMID:7608199); AAP5, Amino acid permease 5 (Q8GUM3; physiological direction left-to-right; experimental; PMID:7608199, PMID:9148914); LHT1, Lysine histidine transporter 1 (Q9FKS8; physiological direction left-to-right; experimental; PMID:16816136, PMID:9390441); CAT6, Cationic amino acid transporter 6 (Q9LZ20; physiological direction right-to-left; curator inference; PMID:17052324)
- Escherichia coli (strain K12): lysP, Lysine-specific permease LysP (P25737; physiological direction left-to-right; curator inference; PMID:1315732, PMID:24056175)
- Lactococcus lactis subsp. cremoris (strain MG1363): lysP, Lysine-specific permease LysP (A2RNZ6; physiological direction left-to-right; curator inference; PMID:23144255)

Literature: PMID:18086202, PMID:1315732, PMID:9148914, PMID:12148530, PMID:24056175
